L-Ascorbate Degradation

ModelSEED biochemistry holds 23 reactions in this class.

Broader classes: Carboxylate Degradation; Degradation/Utilization/Assimilation

Pathways whose reactions all fall in this class (5):
- L-ascorbate degradation I (bacterial, anaerobic) (4 reactions)
- L-ascorbate degradation II (bacterial, aerobic) (9 reactions)
- L-ascorbate degradation III (8 reactions)
- L-ascorbate degradation IV (5 reactions)
- L-ascorbate degradation V (6 reactions)